# VANGL2
Type: protein
Organism: Homo sapiens
Identifier: Q9ULK5
Protein name: Vang-like protein 2

Curated causal relations that act on it:
- CHKA (Choline kinase alpha) down-regulates the activity of VANGL2 by phosphorylation.
  Evidence (PMID 31090542; Homo sapiens): CKIε-dependent phosphorylation increases Stbm turnover at junctions, and thus promotes complex sorting, while phosphorylation of Dsh decreases its turnover. Interestingly, CKIε has been implicated in phosphorylation of both Stbm and Dsh.
- ROR2 (Tyrosine-protein kinase transmembrane receptor ROR2) down-regulates the activity of VANGL2 by phosphorylation.
  Evidence (PMID 23140626; Homo sapiens): In support of this, ror2 mutants abolish Vangl2 activity gradient and localization, and ror2; vangl2 double mutants phenocopy the wnt5a limb phenotype (Gao et al., 2011).4.6. This process is mediated by its receptor Ror2, which in turn phosphorylates Vangl2 and induces asymmetric localization of Vangl2, propagating an activity gradient of Vangl2 in the proximal direction (Gao et al., 2011).